selenate/chlorate reductase subunit gamma
KEGG ortholog K17052
Symbol: serC, clrC
EC: 1.97.1.9, 1.97.1.1

## Reactions catalysed
  Selenite + H2O + Ferricytochrome c <=> Selenate + Ferrocytochrome c (R07229)

## Pathways
  Selenocompound metabolism (map00450)

## Functional classification
  KEGG Orthology (KO) > Brite Hierarchies > Protein families: signaling and cellular processes > Transporters
  Enzymes > 1. Oxidoreductases > 1.97  Other oxidoreductases > 1.97.1  Sole sub-subclass for oxidoreductases that do not belong in the other subclasses > 1.97.1.1  chlorate reductase
  Enzymes > 1. Oxidoreductases > 1.97  Other oxidoreductases > 1.97.1  Sole sub-subclass for oxidoreductases that do not belong in the other subclasses > 1.97.1.9  selenate reductase (cytochrome c)
  Transporters > Other transporters > Transmembrane electron carriers

## Cross-references
  GO: 0033797 0047143
  TC: 5.A.3.8.1 5.A.3.8.2

## References
  Schroder I et al. Purification and characterization of the selenate reductase from Thauera selenatis. J Biol Chem 272:23765-8 (1997) PMID:9295321
  Thorell HD et al. A gene cluster for chlorate metabolism in Ideonella dechloratans. Appl Environ Microbiol 69:5585-92 (2003) doi:10.1128/AEM.69.9.5585-5592.2003
